Curated chemical-gene interactions, Comparative Toxicogenomics Database
Organism: Lytechinus anamesus

The compound affects the localization of protein:
- CTNNB1 (PMID 12604173)

Compound: phenanthrene (MeSH C031181)
